Plant Extracts (part 15 of 21)
Homo sapiens, Comparative Toxicogenomics Database, MeSH D010936

- [Plant Extracts results in increased abundance of Cannabinoids] inhibits the reaction [TNF protein results in increased expression of RHOA mRNA] (PMID 31250491)
- [Plant Extracts co-treated with Resveratrol] results in decreased expression of RHOBTB2 mRNA (PMID 23557933)
- [Plant Extracts co-treated with Resveratrol] results in decreased expression of RHOD mRNA (PMID 23557933)
- [Plant Extracts co-treated with Resveratrol] results in decreased expression of RHOF mRNA (PMID 23557933)
- [Plant Extracts co-treated with Resveratrol] results in increased expression of RHOQ mRNA (PMID 23557933)
- [Plant Extracts co-treated with Resveratrol] results in increased expression of RIC1 mRNA (PMID 23557933)
- [Plant Extracts co-treated with Resveratrol] results in increased expression of RIC8B mRNA (PMID 23557933)
- [Plant Extracts co-treated with Resveratrol] results in increased expression of RIDA mRNA (PMID 23557933)
- [Plant Extracts co-treated with Resveratrol] results in increased expression of RIF1 mRNA (PMID 23557933)
- Plant Extracts affects the reaction [Lipopolysaccharides affects the expression of RIGI mRNA] (PMID 28070326)
- [Plant Extracts co-treated with Resveratrol] results in decreased expression of RIIAD1 mRNA (PMID 23557933)
- [Plant Extracts co-treated with Resveratrol] results in decreased expression of RIMBP3 mRNA (PMID 23557933)
- [Plant Extracts co-treated with Resveratrol] results in decreased expression of RIMKLA mRNA (PMID 23557933)
- [Plant Extracts co-treated with Resveratrol] results in decreased expression of RIN3 mRNA (PMID 23557933)
- [Plant Extracts co-treated with Resveratrol] results in increased expression of RIOK2 mRNA (PMID 23557933)
- [Plant Extracts co-treated with Resveratrol] results in increased expression of RIPK1 mRNA (PMID 23557933)
- Plant Extracts inhibits the reaction [Oxygen deficiency results in increased expression of RIPK1 mRNA] (PMID 23452621)
- [Plant Extracts co-treated with Resveratrol] results in decreased expression of RIPPLY1 mRNA (PMID 23557933)
- [Plant Extracts co-treated with Resveratrol] results in decreased expression of RIPPLY3 mRNA (PMID 23557933)
- [Plant Extracts co-treated with Resveratrol] results in increased expression of RLIG1 mRNA (PMID 23557933)
- [Plant Extracts co-treated with Resveratrol] results in increased expression of RLIM mRNA (PMID 23557933)
- [Plant Extracts co-treated with Resveratrol] results in decreased expression of RLN3 mRNA (PMID 23557933)
- [Plant Extracts co-treated with Resveratrol] results in increased expression of RMDN1 mRNA (PMID 23557933)
- [Plant Extracts co-treated with Resveratrol] results in increased expression of RMND1 mRNA (PMID 23557933)
- [Plant Extracts co-treated with Resveratrol] results in increased expression of RMP24 mRNA (PMID 23557933)
- [Plant Extracts co-treated with Resveratrol] results in increased expression of RMP64 mRNA (PMID 23557933)
- [Plant Extracts co-treated with Resveratrol] results in decreased expression of RNA18SN4 mRNA (PMID 23557933)
- [Plant Extracts co-treated with Resveratrol] results in decreased expression of RNASE13 mRNA (PMID 23557933)
- [Plant Extracts co-treated with Resveratrol] results in decreased expression of RNASE7 mRNA (PMID 23557933)
- [Plant Extracts co-treated with Resveratrol] results in increased expression of RNASEH1 mRNA (PMID 23557933)
- [Plant Extracts co-treated with Resveratrol] results in increased expression of RNASET2 mRNA (PMID 23557933)
- [Plant Extracts co-treated with Resveratrol] results in decreased expression of RND1 mRNA (PMID 23557933)
- [Plant Extracts co-treated with Resveratrol] results in decreased expression of RND2 mRNA (PMID 23557933)
- [Plant Extracts co-treated with Resveratrol] results in decreased expression of RNF113B mRNA (PMID 23557933)
- [Plant Extracts co-treated with Resveratrol] results in increased expression of RNF13 mRNA (PMID 23557933)
- [Plant Extracts co-treated with Resveratrol] results in increased expression of RNF130 mRNA (PMID 23557933)
- [Plant Extracts co-treated with Resveratrol] results in increased expression of RNF141 mRNA (PMID 23557933)
- [Plant Extracts co-treated with Resveratrol] results in increased expression of RNF149 mRNA (PMID 23557933)
- [Plant Extracts co-treated with Resveratrol] results in increased expression of RNF168 mRNA (PMID 23557933)
- [Plant Extracts co-treated with Resveratrol] results in increased expression of RNF169 mRNA (PMID 23557933)
- [Plant Extracts co-treated with Resveratrol] results in decreased expression of RNF183 mRNA (PMID 23557933)
- [Plant Extracts co-treated with Resveratrol] results in increased expression of RNF20 mRNA (PMID 23557933)
- [Plant Extracts co-treated with Resveratrol] results in decreased expression of RNF208 mRNA (PMID 23557933)
- [Plant Extracts co-treated with Resveratrol] results in decreased expression of RNF213 mRNA (PMID 23557933)
- [Plant Extracts co-treated with Resveratrol] results in decreased expression of RNF222 mRNA (PMID 23557933)
- [Plant Extracts co-treated with Resveratrol] results in decreased expression of RNF26 mRNA (PMID 23557933)
- [Plant Extracts co-treated with Resveratrol] results in increased expression of RNF34 mRNA (PMID 23557933)
- [Plant Extracts co-treated with Resveratrol] results in decreased expression of RNF44 mRNA (PMID 23557933)
- [Plant Extracts co-treated with Resveratrol] results in decreased expression of RNF5P1 mRNA (PMID 23557933)
- [Plant Extracts co-treated with Resveratrol] results in increased expression of RNF6 mRNA (PMID 23557933)
- [Plant Extracts co-treated with Resveratrol] results in increased expression of RNF7 mRNA (PMID 23557933)
- [Plant Extracts co-treated with Resveratrol] results in increased expression of RNMT mRNA (PMID 23557933)
- [Plant Extracts co-treated with Aflatoxin B1 co-treated with aflatoxin B2 co-treated with aflatoxin G1 co-treated with aflatoxin G2] results in decreased expression of RNR2 mRNA (PMID 31904472)
- [Plant Extracts co-treated with beauvericin co-treated with enniatins] results in decreased expression of RNR2 mRNA (PMID 34015425)
- [Plant Extracts co-treated with ochratoxin A co-treated with Zearalenone co-treated with beauvericin] results in decreased expression of RNR2 mRNA (PMID 34015425)
- [Plant Extracts co-treated with ochratoxin A co-treated with Zearalenone] results in decreased expression of RNR2 mRNA (PMID 34015425)
- [Plant Extracts co-treated with ochratoxin A] results in decreased expression of RNR2 mRNA (PMID 34015425)
- [Plant Extracts co-treated with Zearalenone] results in decreased expression of RNR2 mRNA (PMID 34015425)
- [Plant Extracts co-treated with Resveratrol] results in increased expression of RO60 mRNA (PMID 23557933)
- [Plant Extracts co-treated with Resveratrol] results in decreased expression of ROBO3 mRNA (PMID 23557933)
- [Plant Extracts co-treated with Resveratrol] results in increased expression of ROCK1 mRNA (PMID 23557933)
- [Plant Extracts co-treated with Resveratrol] results in increased expression of ROCK2 mRNA (PMID 23557933)
- [Plant Extracts co-treated with Resveratrol] results in decreased expression of ROR2 mRNA (PMID 23557933)
- [Plant Extracts co-treated with Resveratrol] results in decreased expression of RP1L1 mRNA (PMID 23557933)
- [Plant Extracts co-treated with Resveratrol] results in increased expression of RP2 mRNA (PMID 23557933)
- [Plant Extracts co-treated with Resveratrol] results in increased expression of RPAIN mRNA (PMID 23557933)
- [Plant Extracts co-treated with Resveratrol] results in increased expression of RPAP2 mRNA (PMID 23557933)
- [Plant Extracts co-treated with Resveratrol] results in increased expression of RPE mRNA (PMID 23557933)
- [Plant Extracts co-treated with Resveratrol] results in increased expression of RPF2 mRNA (PMID 23557933)
- [Plant Extracts co-treated with Resveratrol] results in increased expression of RPGR mRNA (PMID 23557933)
- [Plant Extracts co-treated with Resveratrol] results in increased expression of RPGRIP1L mRNA (PMID 23557933)
- [Plant Extracts co-treated with Resveratrol] results in decreased expression of RPL10 mRNA (PMID 23557933)
- [Plant Extracts co-treated with Resveratrol] results in decreased expression of RPL10P12 mRNA (PMID 23557933)
- [Plant Extracts co-treated with Resveratrol] results in increased expression of RPL21P44 mRNA (PMID 23557933)
- [Plant Extracts co-treated with Resveratrol] results in increased expression of RPL23 mRNA (PMID 23557933)
- [Plant Extracts co-treated with Resveratrol] results in decreased expression of RPL27P2 mRNA (PMID 23557933)
- [Plant Extracts co-treated with Resveratrol] results in decreased expression of RPL29 mRNA (PMID 23557933)
- [Plant Extracts co-treated with Resveratrol] results in increased expression of RPL29 mRNA (PMID 23557933)
- [Plant Extracts co-treated with Resveratrol] results in decreased expression of RPL29P15 mRNA (PMID 23557933)
- [Plant Extracts co-treated with Resveratrol] results in increased expression of RPL32 mRNA (PMID 23557933)
- [Plant Extracts co-treated with Resveratrol] results in increased expression of RPL34 mRNA (PMID 23557933)
- [Plant Extracts co-treated with Resveratrol] results in decreased expression of RPL41 mRNA (PMID 23557933)
- [Plant Extracts co-treated with Resveratrol] results in increased expression of RPL41 mRNA (PMID 23557933)
- [Plant Extracts co-treated with Resveratrol] results in increased expression of RPL5 mRNA (PMID 23557933)
- [Plant Extracts co-treated with Resveratrol] results in increased expression of RPL7L1 mRNA (PMID 23557933)
- [Plant Extracts co-treated with Resveratrol] results in increased expression of RPN1 mRNA (PMID 23557933)
- [Plant Extracts co-treated with Resveratrol] results in increased expression of RPP14 mRNA (PMID 23557933)
- [Plant Extracts co-treated with Resveratrol] results in increased expression of RPP30 mRNA (PMID 23557933)
- [Plant Extracts co-treated with Resveratrol] results in decreased expression of RPS25 mRNA (PMID 23557933)
- [Plant Extracts co-treated with Resveratrol] results in decreased expression of RPS2P35 mRNA (PMID 23557933)
- [Plant Extracts co-treated with Resveratrol] results in increased expression of RPS6KA3 mRNA (PMID 23557933)
- [Plant Extracts co-treated with Resveratrol] results in increased expression of RPS6KC1 mRNA (PMID 23557933)
- [Plant Extracts co-treated with Resveratrol] results in increased expression of RRAGB mRNA (PMID 23557933)
- [Plant Extracts co-treated with Resveratrol] results in increased expression of RRAGC mRNA (PMID 23557933)
- [Plant Extracts co-treated with Resveratrol] results in increased expression of RRAGD mRNA (PMID 23557933)
- [Plant Extracts co-treated with Resveratrol] results in increased expression of RRM1 mRNA (PMID 23557933)
- Plant Extracts affects the reaction [Lipopolysaccharides affects the expression of RRM2 mRNA] (PMID 28070326)
- [Plant Extracts co-treated with Resveratrol] results in increased expression of RRM2B mRNA (PMID 23557933)
- [Plant Extracts co-treated with Resveratrol] results in increased expression of RRN3 mRNA (PMID 23557933)
- [Plant Extracts co-treated with Resveratrol] results in increased expression of RRP1B mRNA (PMID 23557933)
- [Plant Extracts co-treated with Resveratrol] results in increased expression of RRP36 mRNA (PMID 23557933)
- [Plant Extracts co-treated with Resveratrol] results in increased expression of RRP8 mRNA (PMID 23557933)
- [Plant Extracts co-treated with Resveratrol] results in increased expression of RSBN1L mRNA (PMID 23557933)
- [Plant Extracts co-treated with Resveratrol] results in increased expression of RSF1 mRNA (PMID 23557933)
- [Plant Extracts co-treated with Resveratrol] results in increased expression of RSL24D1 mRNA (PMID 23557933)
- [Plant Extracts co-treated with Resveratrol] results in decreased expression of RSPO1 mRNA (PMID 23557933)
- [Plant Extracts co-treated with Resveratrol] results in decreased expression of RSPO2 mRNA (PMID 23557933)
- [Plant Extracts co-treated with Resveratrol] results in decreased expression of RSPO4 mRNA (PMID 23557933)
- [Plant Extracts co-treated with Resveratrol] results in increased expression of RSPRY1 mRNA (PMID 23557933)
- [Plant Extracts co-treated with Resveratrol] results in increased expression of RSRC2 mRNA (PMID 23557933)
- [Plant Extracts co-treated with Resveratrol] results in decreased expression of RTBDN mRNA (PMID 23557933)
- [Plant Extracts co-treated with Resveratrol] results in increased expression of RTCA mRNA (PMID 23557933)
- [Plant Extracts co-treated with Resveratrol] results in increased expression of RTCB mRNA (PMID 23557933)
- [Plant Extracts co-treated with Resveratrol] results in increased expression of RTF2 mRNA (PMID 23557933)
- [Plant Extracts co-treated with Resveratrol] results in decreased expression of RTL8B mRNA (PMID 23557933)
- [Plant Extracts co-treated with Resveratrol] results in increased expression of RTL8C mRNA (PMID 23557933)
- [Plant Extracts co-treated with Resveratrol] results in decreased expression of RTN2 mRNA (PMID 23557933)
- [Plant Extracts co-treated with Resveratrol] results in decreased expression of RTN4R mRNA (PMID 23557933)
- [Plant Extracts co-treated with Resveratrol] results in decreased expression of RTN4RL2 mRNA (PMID 23557933)
- Plant Extracts affects the reaction [Lipopolysaccharides affects the expression of RTP4 mRNA] (PMID 28070326)
- [Plant Extracts co-treated with Resveratrol] results in decreased expression of RTP5 mRNA (PMID 23557933)
- [Plant Extracts co-treated with Resveratrol] results in increased expression of RTRAF mRNA (PMID 23557933)
- [Plant Extracts co-treated with Resveratrol] results in increased expression of RUFY3 mRNA (PMID 23557933)
- [Plant Extracts co-treated with Resveratrol] results in increased expression of RUNDC1 mRNA (PMID 23557933)
- [Plant Extracts co-treated with Resveratrol] results in decreased expression of RUNX1T1 mRNA (PMID 23557933)
- [Plant Extracts co-treated with Resveratrol] results in decreased expression of RUSC1 mRNA (PMID 23557933)
- [Plant Extracts co-treated with Resveratrol] results in increased expression of RWDD2A mRNA (PMID 23557933)
- [Plant Extracts co-treated with Resveratrol] results in decreased expression of RXFP4 mRNA (PMID 23557933)
- [Plant Extracts co-treated with Resveratrol] results in increased expression of RYBP mRNA (PMID 23557933)
- [Plant Extracts co-treated with Resveratrol] results in decreased expression of S100A14 mRNA (PMID 23557933)
- [Plant Extracts co-treated with Resveratrol] results in decreased expression of S100A7 mRNA (PMID 23557933)
- [Plant Extracts co-treated with Resveratrol] results in increased expression of S100Z mRNA (PMID 23557933)
- [Plant Extracts co-treated with Resveratrol] results in decreased expression of S1PR2 mRNA (PMID 23557933)
- [Plant Extracts co-treated with Resveratrol] results in increased expression of SAAL1 mRNA (PMID 23557933)
- [Plant Extracts co-treated with Resveratrol] results in decreased expression of SAC3D1 mRNA (PMID 23557933)
- [Plant Extracts co-treated with Resveratrol] results in increased expression of SACM1L mRNA (PMID 23557933)
- [Plant Extracts co-treated with Resveratrol] results in increased expression of SACS mRNA (PMID 23557933)
- [Plant Extracts co-treated with Resveratrol] results in increased expression of SAFB mRNA (PMID 23557933)
- [Plant Extracts co-treated with Resveratrol] results in increased expression of SAFB2 mRNA (PMID 23557933)
- [Plant Extracts co-treated with Resveratrol] results in decreased expression of SALL2 mRNA (PMID 23557933)
- [Plant Extracts co-treated with Resveratrol] results in decreased expression of SALL4 mRNA (PMID 23557933)
- [Plant Extracts co-treated with Resveratrol] results in decreased expression of SAMD1 mRNA (PMID 23557933)
- [Plant Extracts co-treated with Resveratrol] results in decreased expression of SAMD10 mRNA (PMID 23557933)
- Plant Extracts affects the reaction [Lipopolysaccharides affects the expression of SAMD9 mRNA] (PMID 28070326)
- [Plant Extracts co-treated with Resveratrol] results in increased expression of SAMM50 mRNA (PMID 23557933)
- [Plant Extracts co-treated with Resveratrol] results in increased expression of SAMTOR mRNA (PMID 23557933)
- [Plant Extracts co-treated with Resveratrol] results in increased expression of SANBR mRNA (PMID 23557933)
- [Plant Extracts co-treated with Resveratrol] results in increased expression of SAP30L mRNA (PMID 23557933)
- [Plant Extracts co-treated with Resveratrol] results in increased expression of SAR1B mRNA (PMID 23557933)
- [Plant Extracts co-treated with Resveratrol] results in decreased expression of SARDH mRNA (PMID 23557933)
- [Plant Extracts co-treated with Resveratrol] results in increased expression of SART1 mRNA (PMID 23557933)
- [Plant Extracts co-treated with Resveratrol] results in increased expression of SART3 mRNA (PMID 23557933)
- [Plant Extracts co-treated with Resveratrol] results in increased expression of SAT2 mRNA (PMID 23557933)
- [Plant Extracts co-treated with Resveratrol] results in increased expression of SAYSD1 mRNA (PMID 23557933)
- [Plant Extracts co-treated with Resveratrol] results in increased expression of SBF2 mRNA (PMID 23557933)
- [Plant Extracts co-treated with Resveratrol] results in decreased expression of SBK1 mRNA (PMID 23557933)
- [Plant Extracts co-treated with Resveratrol] results in increased expression of SBNO1 mRNA (PMID 23557933)
- [Plant Extracts co-treated with Resveratrol] results in decreased expression of SBSN mRNA (PMID 23557933)
- [Plant Extracts co-treated with Resveratrol] results in decreased expression of SCAF1 mRNA (PMID 23557933)
- [Plant Extracts co-treated with Resveratrol] results in increased expression of SCAF11 mRNA (PMID 23557933)
- [Plant Extracts co-treated with Resveratrol] results in increased expression of SCAI mRNA (PMID 23557933)
- [Plant Extracts co-treated with Resveratrol] results in decreased expression of SCAMP2 mRNA (PMID 23557933)
- [Plant Extracts co-treated with Resveratrol] results in decreased expression of SCAMP4 mRNA (PMID 23557933)
- [Plant Extracts co-treated with Resveratrol] results in increased expression of SCAPER mRNA (PMID 23557933)
- [Plant Extracts co-treated with Resveratrol] results in increased expression of SCARB2 mRNA (PMID 23557933)
- [Plant Extracts co-treated with Resveratrol] results in increased expression of SCARNA16 mRNA (PMID 23557933)
- [Plant Extracts co-treated with Resveratrol] results in increased expression of SCARNA17 mRNA (PMID 23557933)
- [Plant Extracts co-treated with Resveratrol] results in increased expression of SCARNA9 mRNA (PMID 23557933)
- [Plant Extracts co-treated with Resveratrol] results in increased expression of SCARNA9L mRNA (PMID 23557933)
- [Plant Extracts co-treated with Resveratrol] results in increased expression of SCCPDH mRNA (PMID 23557933)
- [Plant Extracts co-treated with Resveratrol] results in decreased expression of SCGB1D4 mRNA (PMID 23557933)
- [Plant Extracts co-treated with Resveratrol] results in increased expression of SCLT1 mRNA (PMID 23557933)
- [Plant Extracts co-treated with Resveratrol] results in decreased expression of SCN2B mRNA (PMID 23557933)
- [Plant Extracts co-treated with Resveratrol] results in decreased expression of SCN4B mRNA (PMID 23557933)
- [Plant Extracts co-treated with Resveratrol] results in decreased expression of SCN5A mRNA (PMID 23557933)
- [Plant Extracts co-treated with Resveratrol] results in decreased expression of SCNN1D mRNA (PMID 23557933)
- [Plant Extracts co-treated with Resveratrol] results in increased expression of SCO1 mRNA (PMID 23557933)
- [Plant Extracts co-treated with Resveratrol] results in increased expression of SCPEP1 mRNA (PMID 23557933)
- [Plant Extracts co-treated with Resveratrol] results in decreased expression of SCRIB mRNA (PMID 23557933)
- [Plant Extracts co-treated with Resveratrol] results in increased expression of SCRN1 mRNA (PMID 23557933)
- [Plant Extracts co-treated with Resveratrol] results in decreased expression of SCRT2 mRNA (PMID 23557933)
- [Plant Extracts co-treated with Resveratrol] results in decreased expression of SCT mRNA (PMID 23557933)
- [Plant Extracts co-treated with Resveratrol] results in decreased expression of SCTR mRNA (PMID 23557933)
- [Plant Extracts co-treated with Resveratrol] results in decreased expression of SCX mRNA (PMID 23557933)
- [Plant Extracts co-treated with Resveratrol] results in decreased expression of SDAD1 mRNA (PMID 23557933)
- [Plant Extracts co-treated with Resveratrol] results in increased expression of SDAD1 mRNA (PMID 23557933)
- [Plant Extracts co-treated with Resveratrol] results in decreased expression of SDC1 mRNA (PMID 23557933)
- [Plant Extracts co-treated with Resveratrol] results in decreased expression of SDCBP2 mRNA (PMID 23557933)
- [Plant Extracts co-treated with Resveratrol] results in increased expression of SDCCAG8 mRNA (PMID 23557933)
- [Plant Extracts co-treated with Resveratrol] results in increased expression of SDF2 mRNA (PMID 23557933)
- [Plant Extracts co-treated with Resveratrol] results in increased expression of SDHAP1 mRNA (PMID 23557933)
- [Plant Extracts co-treated with Resveratrol] results in decreased expression of SDK1 mRNA (PMID 23557933)
- [Plant Extracts co-treated with Resveratrol] results in increased expression of SDR39U1 mRNA (PMID 23557933)
- [Plant Extracts co-treated with Resveratrol] results in decreased expression of SDS mRNA (PMID 23557933)
- [Plant Extracts co-treated with Resveratrol] results in decreased expression of SEBOX mRNA (PMID 23557933)
- [Plant Extracts co-treated with Resveratrol] results in decreased expression of SEC1 mRNA (PMID 23557933)
- [Plant Extracts co-treated with Resveratrol] results in decreased expression of SEC14L3 mRNA (PMID 23557933)
- [Plant Extracts co-treated with Resveratrol] results in decreased expression of SEC16B mRNA (PMID 23557933)
- [Plant Extracts co-treated with Resveratrol] results in increased expression of SEC22B mRNA (PMID 23557933)
- [Plant Extracts co-treated with Resveratrol] results in increased expression of SEC22C mRNA (PMID 23557933)
- [Plant Extracts co-treated with Resveratrol] results in increased expression of SEC23IP mRNA (PMID 23557933)
- [Plant Extracts co-treated with Resveratrol] results in increased expression of SEC62 mRNA (PMID 23557933)
- [Plant Extracts co-treated with Resveratrol] results in increased expression of SEC63 mRNA (PMID 23557933)
- [Plant Extracts co-treated with Resveratrol] results in increased expression of SEH1L mRNA (PMID 23557933)
- [Plant Extracts co-treated with Resveratrol] results in increased expression of SEL1L mRNA (PMID 23557933)
- Plant Extracts inhibits the reaction [TNF protein results in increased expression of SELE protein] (PMID 30611791)
- [Plant Extracts co-treated with Resveratrol] results in decreased expression of SELENOM mRNA (PMID 23557933)
- [Plant Extracts co-treated with Resveratrol] results in decreased expression of SELENOV mRNA (PMID 23557933)
- Plant Extracts inhibits the reaction [Oxygen deficiency results in increased expression of SELL mRNA] (PMID 23452621)
- [Plant Extracts co-treated with Resveratrol] results in increased expression of SEM1 mRNA (PMID 23557933)
- [Plant Extracts co-treated with Resveratrol] results in increased expression of SEMA3C mRNA (PMID 23557933)
- [Plant Extracts co-treated with Resveratrol] results in decreased expression of SEMA3D mRNA (PMID 23557933)
- [Plant Extracts co-treated with Resveratrol] results in decreased expression of SEMA3F mRNA (PMID 23557933)
- [Plant Extracts co-treated with Resveratrol] results in decreased expression of SEMA5B mRNA (PMID 23557933)
- [Plant Extracts co-treated with Resveratrol] results in decreased expression of SEMA6C mRNA (PMID 23557933)
- [Plant Extracts co-treated with Resveratrol] results in increased expression of SENP2 mRNA (PMID 23557933)
- [Plant Extracts co-treated with Resveratrol] results in increased expression of SENP3 mRNA (PMID 23557933)
- [Plant Extracts co-treated with Resveratrol] results in increased expression of SENP5 mRNA (PMID 23557933)
- [Plant Extracts co-treated with Resveratrol] results in increased expression of SENP6 mRNA (PMID 23557933)
- [Plant Extracts co-treated with Resveratrol] results in increased expression of SENP7 mRNA (PMID 23557933)
- [Plant Extracts co-treated with Resveratrol] results in increased expression of SEPTIN14 mRNA (PMID 23557933)
- [Plant Extracts co-treated with Resveratrol] results in increased expression of SEPTIN2 mRNA (PMID 23557933)
- [Plant Extracts co-treated with Resveratrol] results in increased expression of SERBP1 mRNA (PMID 23557933)
- [Plant Extracts co-treated with Resveratrol] results in decreased expression of SERF2 mRNA (PMID 23557933)
- [Plant Extracts co-treated with Resveratrol] results in decreased expression of SERINC4 mRNA (PMID 23557933)
- Plant Extracts affects the reaction [Lipopolysaccharides affects the expression of SERPINA1 mRNA] (PMID 28070326)
- [Plant Extracts co-treated with Resveratrol] results in decreased expression of SERPINA11 mRNA (PMID 23557933)
- [Plant Extracts co-treated with Resveratrol] results in decreased expression of SERPINA6 mRNA (PMID 23557933)
- [Plant Extracts co-treated with Resveratrol] results in decreased expression of SERPINB12 mRNA (PMID 23557933)
- Plant Extracts affects the reaction [Lipopolysaccharides affects the expression of SERPINB4 mRNA] (PMID 28070326)
- [Plant Extracts co-treated with Resveratrol] results in increased expression of SERPINB8 mRNA (PMID 23557933)
- [Plant Extracts co-treated with Resveratrol] results in decreased expression of SERPIND1 mRNA (PMID 23557933)
- Plant Extracts affects the reaction [Lipopolysaccharides affects the expression of SERPINE1 mRNA] (PMID 28070326)
- [Plant Extracts results in increased abundance of Cannabinoids] inhibits the reaction [TNF protein results in increased expression of SERPINE1 mRNA] (PMID 31250491)
- [Plant Extracts co-treated with Resveratrol] results in decreased expression of SETD1A mRNA (PMID 23557933)
- [Plant Extracts co-treated with Resveratrol] results in decreased expression of SETD1B mRNA (PMID 23557933)
- [Plant Extracts co-treated with Resveratrol] results in increased expression of SETD7 mRNA (PMID 23557933)
- [Plant Extracts co-treated with Resveratrol] results in increased expression of SETDB2 mRNA (PMID 23557933)
- [Plant Extracts co-treated with Resveratrol] results in decreased expression of SEZ6 mRNA (PMID 23557933)
- [Plant Extracts co-treated with Resveratrol] results in decreased expression of SEZ6L2 mRNA (PMID 23557933)
- [Plant Extracts co-treated with Resveratrol] results in decreased expression of SF3A1 mRNA (PMID 23557933)
- [Plant Extracts co-treated with Resveratrol] results in decreased expression of SF3A2 mRNA (PMID 23557933)
- [Plant Extracts co-treated with Resveratrol] results in increased expression of SFPQ mRNA (PMID 23557933)
- [Plant Extracts co-treated with Resveratrol] results in decreased expression of SFRP5 mRNA (PMID 23557933)
- [Plant Extracts co-treated with Resveratrol] results in increased expression of SFRS3 mRNA (PMID 23557933)
- [Plant Extracts co-treated with Resveratrol] results in decreased expression of SFTA2 mRNA (PMID 23557933)
- [Plant Extracts co-treated with Resveratrol] results in decreased expression of SFTPA1 mRNA (PMID 23557933)
- [Plant Extracts co-treated with Resveratrol] results in decreased expression of SFTPA2 mRNA (PMID 23557933)
- [Plant Extracts co-treated with Resveratrol] results in decreased expression of SFTPB mRNA (PMID 23557933)
- [Plant Extracts co-treated with Resveratrol] results in decreased expression of SFTPC mRNA (PMID 23557933)
- [Plant Extracts co-treated with Resveratrol] results in decreased expression of SFTPD mRNA (PMID 23557933)
- [Plant Extracts co-treated with Resveratrol] results in decreased expression of SFXN3 mRNA (PMID 23557933)
- [Plant Extracts co-treated with Resveratrol] results in increased expression of SFXN4 mRNA (PMID 23557933)
- [Plant Extracts co-treated with Resveratrol] results in increased expression of SGPL1 mRNA (PMID 23557933)
- [Plant Extracts co-treated with Resveratrol] results in decreased expression of SGPP2 mRNA (PMID 23557933)
- [Plant Extracts co-treated with Resveratrol] results in increased expression of SGSM3 mRNA (PMID 23557933)
- [Plant Extracts co-treated with Resveratrol] results in decreased expression of SH2D4B mRNA (PMID 23557933)
- [Plant Extracts co-treated with Resveratrol] results in decreased expression of SH2D5 mRNA (PMID 23557933)
- [Plant Extracts co-treated with Resveratrol] results in decreased expression of SH2D6 mRNA (PMID 23557933)
- [Plant Extracts co-treated with Resveratrol] results in increased expression of SH3BP5 mRNA (PMID 23557933)
- [Plant Extracts co-treated with Resveratrol] results in decreased expression of SH3D21 mRNA (PMID 23557933)
- [Plant Extracts co-treated with Resveratrol] results in decreased expression of SH3RF3 mRNA (PMID 23557933)
- [Plant Extracts co-treated with Resveratrol] results in increased expression of SH3YL1 mRNA (PMID 23557933)
- [Plant Extracts co-treated with Resveratrol] results in decreased expression of SHANK2 mRNA (PMID 23557933)
- [Plant Extracts co-treated with Resveratrol] results in decreased expression of SHANK3 mRNA (PMID 23557933)
- [Plant Extracts co-treated with Resveratrol] results in decreased expression of SHARPIN mRNA (PMID 23557933)
- [Plant Extracts co-treated with Resveratrol] results in decreased expression of SHB mRNA (PMID 23557933)
- [Plant Extracts co-treated with Resveratrol] results in decreased expression of SHC3 mRNA (PMID 23557933)
- [Plant Extracts co-treated with Resveratrol] results in decreased expression of SHH mRNA (PMID 23557933)
